Target: hsa-miR-205-5p
Organism: Homo sapiens
Identifier: MIMAT0000266

Regulation collected from pathway and interaction resources:
HIF1A (Hypoxia-inducible factor 1-alpha) represses transcription of hsa-miR-205-5p [TransmiR; PMID 23924028, 26183399]
TP63 (Tumor protein 63) induces transcription of hsa-miR-205-5p [TransmiR; PMID 22949650, 23239884]
BHLHE40 (Class E basic helix-loop-helix protein 40) represses transcription of hsa-miR-205-5p [TransmiR; PMID 26183399]
BMP4 (Bone morphogenetic protein 4) induces transcription of hsa-miR-205-5p [TransmiR; PMID 20621051]
BRCA1 (Breast cancer type 1 susceptibility protein) regulates transcription of hsa-miR-205-5p [TransmiR; PMID 22936386]
DELEC1 (Deleted in esophageal cancer 1) represses transcription of hsa-miR-205-5p [TransmiR; PMID 26183399]
HES1 (Transcription factor HES-1) represses transcription of hsa-miR-205-5p [TransmiR; PMID 24911147]
PCGF2 (Polycomb group RING finger protein 2) induces transcription of hsa-miR-205-5p [TransmiR; PMID 23474752]
PKM (Pyruvate kinase PKM) represses transcription of hsa-miR-205-5p [TransmiR; PMID 26183399]
RELA (Transcription factor p65) induces transcription of hsa-miR-205-5p [TransmiR; PMID 23856247]
TGFB1 (Transforming growth factor beta-1 proprotein) represses transcription of hsa-miR-205-5p [TransmiR; PMID 18698484]
TP53 (Cellular tumor antigen p53) induces transcription of hsa-miR-205-5p [TransmiR; PMID 27216701]
TP73 (Tumor protein p73) induces transcription of hsa-miR-205-5p [TransmiR; PMID 22871739]
TWIST1 (Twist-related protein 1) activates (majority of sources) or inhibits hsa-miR-205-5p [ExTRI, TransmiR; PMID 20473948]
ZEB1 (Zinc finger E-box-binding homeobox 1) represses transcription of hsa-miR-205-5p [TransmiR; PMID 25476932]